bglH-yieLK
Escherichia coli K-12 MG1655, RegulonDB 14.5

Location: 3898671-3902220, reverse strand
Promoter sequences: the transcription start is the capital letter

Genes in order:
1. bglH (b3720): carbohydrate-specific outer membrane porin
2. yieL (b3719): putative hydrolase YieL
3. yieK (b3718): putative glucosamine-6-phosphate deaminase YieK

Transcription units:
- bglH, yieL, yieK. Weak evidence.
